Candidate Homo sapiens genes, from OCR of the figure and alias matching: PARP1, EPRS1, FGA, FGB, FGG, KLK4, BDKRB1, BDKRB2, C5, C5AR1

Caption: Chronic inflammation, oxidative stress, and vascular dysfunction are 3 nontraditional risk factors that contribute to CVD risk in patients on maintenance hemodialysis. Factors related to decreased kidney function in end-stage kidney disease, such as uremia, can lead to increased oxidative stress and inflammation. In addition, hemodialysis brings blood into contact with biomaterials in the dialysis circuit. As a result, both the complement and the contact activation pathways can be activated. Hemodialysis-mediated complement activation includes binding of mannose binding lectin and ficolin 2 to the hemodialysis membrane, leading to activation of the lectin pathway. The lectin pathway, which is fundamentally linked to the alternative pathway via MASP-3, is also simultaneously activated. The binding of properdin and C3b to the membrane may also play a role in activating the alternative pathway. Both the alternative and lectin pathways generate C5a and C5b, which attract and activate polymorphonuclear cells and monocytes, and mediate activation of the membrane attack complex. Complement pathway activation results in inflammation, endothelial injury, oxidative stress, and activation of the coagulation system. Surface activation of FXII initiates both the intrinsic pathway of coagulation, which produces thrombin, and the kallikrein/kinin pathway, which generates bradykinin. In addition to its prothrombotic effects, thrombin can also contribute to inflammation and atherogenesis via interaction with PAR-1 and PAR-4, expressed on platelets, and PAR-1, expressed on endothelial cells. Bradykinin promotes inflammation by binding to BKR1 or BKR2, resulting in leukocyte stimulation, cytokine production, adhesion molecule expression, and NFκB up-regulation. Abbreviations: BKR, bradykinin receptor; CVD, cardiovascular disease; FXII, factor XII; MASP-3, third MBL-associated serine protease of the lectin pathway; NFκB, nuclear factor-κB; PAR, protease-activated receptor.
Paper: Hemodialysis-Related Complement and Contact Pathway Activation and Cardiovascular Risk: A Narrative Review. Sarah C. Skinner, et al. Kidney Med. 2021 Jul-Aug;3(4):607-618. PMC8350825, F1
Pathway figure: Hemodialysis-Related Complement and Contact Pathway Activation and Cardiovascular Risk: A Narrative Review
